SAMM50: innate immunity interactions
Curated in InnateDB. Organism: Homo sapiens.

SUZ12 physically associates with SAMM50 (physical association). anti bait coimmunoprecipitation, epithelial cell, prostate gland, PMID 24457600